Dtna (MGI:MGI:106039)
Organism: Mus musculus
Type: Gene Ontology causal activity model

Other statements:
- Dtna (located in sarcolemma) [author statement supported by traceable reference: PMID 14688250]
- Dtna (located in synapse) [direct assay: PMID 10995443]
- Dtna (part of protein-containing complex) [sequence orthology: PMID 18468998]